Caption: (A) Glycolysis/gluconeogenesis pathway. (B) Phenylpropanoid biosynthesis pathway in CD vs. CCK. (C) Phenylpropanoid biosynthesis pathway in TD vs. TCK. Red boxes represent the up-regulated proteins under simulated drought stress. Green boxes represent the down-regulated proteins under simulated drought stress. Yellow boxes represent metabolites.
Paper: Comparative Proteomics Analysis of the Seedling Root Response of Drought-sensitive and Drought-tolerant Maize Varieties to Drought Stress. Wenjing Zeng, et al. Int J Mol Sci. 2019 Jun;20(11):2793. PMC6600177, F7
Pathway figure: Glycolysis/gluconeogenesis pathway
